Equation: (2E,6E)-farnesyl diphosphate = gamma-himachalene + diphosphate
Left side:
- (2E,6E)-farnesyl diphosphate [2-trans,6-trans-farnesyl diphosphate(3−)]: CHEBI:175763; formula C15H25O7P2, charge -3; SMILES CC(C)=CCC/C(C)=C/CC/C(C)=C/COP(=O)([O-])OP(=O)([O-])[O-]
Right side:
- gamma-himachalene [γ-himachalene]: CHEBI:49224; formula C15H24, charge 0; SMILES CC1=CC2C(CC1)C(C)=CCCC2(C)C
- diphosphate [diphosphate(3−)]: CHEBI:33019; formula HO7P2, charge -3; SMILES O=P([O-])([O-])OP(=O)([O-])O
Reaction SMILES (left to right): CC(C)=CCC/C(C)=C/CC/C(C)=C/COP(=O)([O-])OP(=O)([O-])[O-]>>CC1=CCCC(C)(C)C2/C=C(/C)CCC12.O=P([O-])([O-])OP(=O)([O-])O
Status: approved, chemically balanced.

Enzymes curated in Swiss-Prot (1 proteins, 1 organisms):
- Abies grandis (Grand fir) (Pinus grandis): ag5 (O64405; experimental; PMID:9442047)

Literature: PMID:9442047

Enzyme classification: EC 4.2.3.56, gamma-humulene synthase
Cross-references: MetaCyc RXN-8545
Rhea entry RHEA:25472.
